Pathway figure: Quality control of secretory and membrane protein targeting
Paper: Protein quality control in the endoplasmic reticulum. Ben P. Phillips, et al. Curr Opin Cell Biol. 2020 Aug;65:96-102. PMC7588826, F2
Text mining of the figure suggests these Homo sapiens genes: CISH, SOCS1, ATAD1, UCN2, XK, NLRP1, VCP, MARCHF6, ZMPSTE24

Caption: Quality control of secretory and membrane protein targeting. (a) NAC competes with SRP for binding to the large ribosomal subunit, preventing nonspecific interactions with ER translocons. NAC also acts to prevent cytosolic aggregation independent of its role on the ribosome. (b) Mitochondrial membrane proteins that have been incorrectly targeted to the ER are recognised by the ER-SURF pathway and redirected to mitochondria. Failed mitochondrial targeting can also lead directly to degradation as detailed in Ref. []. (c) Integral membrane proteins subject to quality control in the mitochondria are extracted by Msp1, before being transferred to the ER and being targeted for degradation by Doa10/Cdc48. (d) If excess or aberrant substrates reach the translocons of the outer mitochondrial membrane they can cause a clog. This clog is resolved by the actions of Msp1 and the adaptor protein Cis1, as part of the mitochondrial stress response termed ‘MitoCPR’. The declogger Ste24 performs a similar function at the ER.
